Pathway figure: The JAK/STAT and Hh pathways
Paper: Hedgehog is required for CySC self-renewal but does not contribute to the GSC niche in the Drosophila testis. Marc Amoyel, et al. Development. 2013 Jan 1;140(1):56-65. PMC3513992, F1
Automatic matches of the figure's words to Drosophila melanogaster gene names (unchecked): Off, On, hh, ptc, dome, Gsc, hop, Stat92E, smo, chinmo, mo, ea, pte

Caption: The JAK/STAT and Hh pathways. (A) The Drosophila testis. See text for details. (B) JAK/STAT signaling in Drosophila. Binding of the secreted ligand Unpaired (Upd) to its receptor Domeless (Dome) causes phosphorylation and activation of the Janus kinase (JAK) Hopscotch (Hop). Hop in turns phosphorylates the transcription factor Stat92E, which dimerizes and enters the nucleus to promote the transcription of target genes, including zfh1 and chinmo. (C) The Hh pathway in the absence (‘OFF’) or presence (‘ON’) of ligand. When Hh is not present, Patched (Ptc) inhibits Smoothened (Smo), rendering it inactive. In the absence of Smo activity, the transcription factor Cubitus interruptus (Ci) is cleaved from a full-length transcriptional activator form (Ciact) to a repressor (Cirep) by a complex that includes the Protein kinase A (PKA) enzyme and scaffolding proteins such as Costal2. Hh ligand (‘ON’) prevents Ptc activity, allowing Smo to inhibit Ci cleavage, meaning that Ciact enters the nucleus to activate transcription of target genes, such as ptc. GSC, germ line stem cell; CySC, cyst stem cell; Y, tyrosine residues.
